MNXR201341: reaction in the MetaNetX namespace

Reaction: reduced [NADPH--hemoprotein reductase] (MNXM1090405) + cholesterol (MNXM726122) + O2 (MNXM735438) = oxidized [NADPH--hemoprotein reductase] (MNXM1090406) + (22S)-22-hydroxycholesterol (MNXM1366469) + H2O (WATER)
Not balanced or not checked.
Compounds:
- reduced [NADPH--hemoprotein reductase] (MNXM1090405; rheaG:11964)
- cholesterol (MNXM726122; chebi:16113), C27H46O, charge 0, SMILES CC(C)CCC[C@@H](C)[C@H]1CC[C@H]2[C@@H]3CC=C4C[C@@H](O)CC[C@]4(C)[C@H]3CC[C@]12C
- O2 (MNXM735438; chebi:15379), O2, charge 0, SMILES O=O
- oxidized [NADPH--hemoprotein reductase] (MNXM1090406; rheaG:11965)
- (22S)-22-hydroxycholesterol (MNXM1366469; chebi:1301), C27H46O2, charge 0, SMILES CC(C)CC[C@H](O)[C@@H](C)[C@H]1CC[C@H]2[C@@H]3CC=C4C[C@@H](O)CC[C@]4(C)[C@H]3CC[C@]12C
- H2O (WATER; mnx:WATER), H2O, charge 0, SMILES [H]O[H]

The same reaction in each source database:
- Rhea 69839: cholesterol + reduced [NADPH--hemoprotein reductase] + O2 = (22S)-22-hydroxycholesterol + oxidized [NADPH--hemoprotein reductase] + H2O + H(+)
